AKR1B1 (Homo sapiens): relations recorded in KEGG
The pairs below are inferred automatically from reactions and complexes. Any citations are for those, not for the pair itself.

AKR1B1 catalyses a step that follows the step catalysed by AOC2 [PMID 1537826, 4156831, 8255365, 8920635, 9653080, 9924972 and 8 more]; AOC3 [PMID 1537826, 2051998, 3111885, 4156831, 7040832, 8255365 and 21 more]; GALM; GBA3 [PMID 1420136, 2112546, 8281941, 11784319, 12594539, 14401390 and 3 more]; MAOA [PMID 4156831, 8255365, 8920635, 9653080, 9924972, 10389141 and 7 more]; MAOB [PMID 4156831, 8255365, 8920635, 9653080, 9924972, 10389141 and 7 more].
AKR1B1 catalyses a step that precedes the step catalysed by GALM.